MNXR147281: triacylglycerol acylhydrolase

Reaction: Triglyceride + H2O = 1,2-Diacyl-sn-glycerol + Carboxylic acid
Not balanced or not checked.
Compounds:
- Triglyceride (MNXM732994; seedM:cpd11677), C6H5O6*3, charge 0, SMILES [*]C(=O)OCC(COC([*])=O)OC([*])=O
- H2O (WATER; mnx:WATER), H2O, charge 0, SMILES [H]O[H]
- 1,2-Diacyl-sn-glycerol (MNXM738571; seedM:cpd11423), C5H6O5*2, charge 0, SMILES [*]C(=O)OCC(CO)OC([*])=O
- Carboxylic acid (MNXM739620; seedM:cpd00049), CHO2*, charge 0, SMILES [*]C(=O)O[H]
EC numbers: 3.1.1.3 (triacylglycerol lipase); 3.1.1.34 (lipoprotein lipase); 3.1.1.79 (hormone-sensitive lipase)

The same reaction in each source database:
- ModelSEED rxn05990 (triacylglycerol acylhydrolase; R01369): H2O + Triglyceride = Carboxylic acid + H+ + 1,2-Diacyl-sn-glycerol
